Pathway figure: Schematic model explaining the mechanism underlying the melatonin-mediated drought stress response
Paper: Melatonin-Induced Water Stress Tolerance in Plants: Recent Advances. Mohamed Moustafa-Farag, et al. Antioxidants (Basel). 2020 Sep;9(9):809. PMC7554692, F1

Caption: A schematic model explaining the mechanism underlying the melatonin-mediated drought stress response. At the cellular level, a stress signal from the cell membrane is received by the nucleus, which starts to activate the melatonin biosynthesis pathway from its precursor, tryptophan, in mitochondria and chloroplasts by upregulating the melatonin-biosynthesis genes. Melatonin sends its feedback on such stress to the nucleus to activate omics regulation. Consequently, the genes encoding the proteins related to plant anatomical, physiological, and biochemical responses are regulated directly and/or indirectly via a simultaneous defense network. The omics-mediated responses include photosynthesis, biosynthesis, enzymatic and nonenzymatic antioxidants, photoprotection, cell membrane stability, ROS and oxidative damage, osmoprotection, water status, and leaf senescence, in addition to the anatomical changes, which lead to drought tolerance. Consequently, the whole plant status is enhanced, including growth and development, flowering, yield, quality, and survival rate, while the toxic substances are decreased.
